very long chain fatty acid biosynthesis I

10 reactions in ModelSEED biochemistry, ordered through shared intermediates.

1. very-long-chain 3-hydroxyacyl-CoA dehydratase (rxn22097): Very-Long-Chain-3-Hydroxyacyl-CoAs <=> H2O + Very-Long-Chain-Trans-23-Dehydroacyl-CoA. EC 4.2.1.-
2. 3-hydroxy-behenoyl-CoA dehydratase (rxn22098): (3R)-3-hydroxy-behenoyl-CoA <=> H2O + (2E)-docosenoyl-CoA. EC 4.2.1.-, 4.2.1.119; dG'0 0.6 +/- 0.4 kcal/mol (eQuilibrator)
3. 3-hydroxy-lignoceroyl-CoA dehydratase (rxn22099): (3R)-3-hydroxy-lignoceroyl-CoA <=> H2O + (2E)-lignocerenoyl-CoA. EC 4.2.1.-, 4.2.1.119; dG'0 0.6 +/- 0.4 kcal/mol (eQuilibrator)
4. 3-hydroxy-cerotoyl-CoA dehydratase (rxn22100): (3R)-3-hydroxy-cerotoyl-CoA <=> H2O + (2E)-cerotenoyl-CoA. EC 4.2.1.-, 4.2.1.119; dG'0 0.6 +/- 0.4 kcal/mol (eQuilibrator)
5. 3-oxo-behenoyl-CoA reductase (rxn23531): NADP + (3R)-3-hydroxy-behenoyl-CoA <=> NADPH + H+ + 3-oxo-behenoyl-CoA. EC 1.1.1.-; dG'0 6.3 +/- 0.3 kcal/mol (eQuilibrator)
6. 3-oxo-lignoceroyl-CoA reductase (rxn23535): NADP + (3R)-3-hydroxy-lignoceroyl-CoA <=> NADPH + H+ + 3-oxo-lignoceroyl-CoA. EC 1.1.1.-; dG'0 6.3 +/- 0.3 kcal/mol (eQuilibrator)
7. 3-oxo-cerotoyl-CoA reductase (rxn23536): NADP + (3R)-3-hydroxy-cerotoyl-CoA <=> NADPH + H+ + 3-oxo-cerotoyl-CoA. EC 1.1.1.-; dG'0 6.3 +/- 0.3 kcal/mol (eQuilibrator)
8. very-long-chain 3-ketoacyl-CoA synthase (rxn24385): Malonyl-CoA + Very-long-Chain-234-Saturated-acyl-CoAs <=> CoA + CO2 + Very-Long-Chain-oxoacyl-CoAs. EC 2.3.1.-
9. (R)-3-hydroxyacyl-CoA:NADP+ oxidoreductase (rxn24388): NADP + Very-Long-Chain-3-Hydroxyacyl-CoAs <=> NADPH + H+ + Very-Long-Chain-oxoacyl-CoAs. EC 1.1.1.-
10. very-long-chain enoyl-CoA reductase (rxn24409): NADP + Very-long-Chain-234-Saturated-acyl-CoAs <=> NADPH + H+ + Very-Long-Chain-Trans-23-Dehydroacyl-CoA. EC 1.3.1.-

Classes: Fatty Acid Biosynthesis; Fatty Acid and Lipid Biosynthesis